Drug: Tazobactam sodium (JAN/USAN)
KEGG drug D03707

[Properties]
- Formula: C10H11N4O5S. Na
- Exact mass: 322.0348
- Mol weight: 322.28

[Efficacy]
- Antibacterial, Cell wall biosynthesis inhibitor, beta-Lactamase inhibitor

[Targets]
- beta-lactamases

[Interactions]
- Drug interaction

[Class]
- Antibacterial
- DG01710  beta-Lactam antibiotic
- DG01713  Penicillin skeleton group
- DG01480  Penicillin
- DG01479  beta-Lactamase inhibitor

[Classification]
- Anatomical Therapeutic Chemical (ATC) classification > J ANTIINFECTIVES FOR SYSTEMIC USE > J01 ANTIBACTERIALS FOR SYSTEMIC USE > J01C BETA-LACTAM ANTIBACTERIALS, PENICILLINS > J01CG Beta-lactamase inhibitors > J01CG02 Tazobactam
- Drug groups > Antibacterial > DG01710  beta-Lactam antibiotic > DG01713  Penicillin skeleton group > DG01480  Penicillin > DG00546  Tazobactam
- Drug groups > Antibacterial > DG01479  beta-Lactamase inhibitor > DG00546  Tazobactam
- Antimicrobials > Antibacterials > Cell wall biosynthesis inhibitor, beta-lactam > beta-Lactamase inhibitor

[Comment]
- ATC code: J01CG02
- Chemical structure group: DG00546
- Product (mixture): D02505<JP/US> D10577<JP/US>

[Cross-references]
- CAS: 89785-84-2
- PubChem: 17397798
- ChEBI: 85192
- LigandBox: D03707
- NIKKAJI: J23.672A
